Organism: Homo sapiens
Source: CellTypist, cell subtype

Members (7):
CD207, FCN1, LYZ, RETN, S100A9, SCART1, VCAN

Category: Monocyte precursor